A KEGG ortholog group

## Functional classification
  KEGG Orthology (KO) > Not Included in Pathway or Brite > Unclassified: signaling and cellular processes > Structural proteins

This ortholog is uncharacterized membrane protein ArfC.
KEGG ortholog K16193
Symbol: arfC

## Genes in model organisms
  Mycobacterium tuberculosis H37Rv: arfC

## References
  Song H et al. Expression of the ompATb operon accelerates ammonia secretion and adaptation of Mycobacterium tuberculosis to acidic environments. Mol Microbiol 80:900-18 (2011) PMID:21410778
